Pathway: coenzyme A biosynthesis
Organism: Salmonella arizonae (strain ATCC BAA-731 / CDC346-86 / RSK2980)

Class: Cofactor biosynthesis

Sub-pathway: CoA from (R)-pantothenate
Step 4 of 5: Phosphopantetheine adenylyltransferase, gene coaD (SARI_03915), UniProt A9MKP0, EC 2.7.7.3
  (R)-4'-phosphopantetheine + ATP + H(+) = 3'-dephospho-CoA + diphosphate [RHEA:19801]
  Cofactors: Mg(2+)
  Location: Cytoplasm
  Function: Reversibly transfers an adenylyl group from ATP to 4'-phosphopantetheine, yielding dephospho-CoA (dPCoA) and pyrophosphate.
  Evidence for the pathway: by sequence model
